Pathway figure: Anti-proliferation and apoptosis-inducing effects of dihydroartemisinin on SH-SY5Y cells and metabolomic analysis
Paper: Anti-proliferation and apoptosis-inducing effects of dihydroartemisinin on SH-SY5Y cells and metabolomic analysis. De-Lai Xu, et al. Transl Pediatr. 2022 Aug;11(8):1346-1361. PMC9442203, F8
Possible Homo sapiens genes, matched automatically to the figure's text: C7, C2, C3, C6, C5
Possible Mus musculus genes, matched automatically to the figure's text: C7, C2, C3, C6

Caption: Representative pathway outline for the altered metabolites involved in oxidative stress metabolism in in SH-SY5Y cells by DHA. (A) Construction of the altered metabolic network associated based on KEGG pathway database. (B) Heat map visualization for cell samples from control and DHA groups. Black and red bar chart, normalized content in the control group and DHA group, respectively. All P values were calculated using Student’s t-test. *, P<0.05, **, P<0.01, ***, P<0.001 vs. control group. DHA, dihydroartemisinin; KEGG, Kyoto Encyclopedia of Genes and Genomes.
